EC 6.4.1.1, pyruvate carboxylase (SABIO-RK enzyme)
Other names: pyruvate:carbon-dioxide ligase (ADP-forming); pyruvic carboxylase
Class: Ligases > Forming carbon-carbon bonds > Forming carbon-carbon bonds

Reactions measured:
- Pyruvate + ATP + Hydrogencarbonate <-> ADP + Phosphate + Oxaloacetate
- ATP + Hydrogencarbonate + Holo-[carboxylase] <-> ADP + Phosphate + Carboxybiotin-carboxyl-carrier protein